1,2-ethanediol:NAD+ oxidoreductase
KEGG reaction R01781

Equation:
Ethylene glycol + NAD+ <=> Glycolaldehyde + NADH + H+

Compounds:
NAD+ (C00003, C21H28N7O14P2)
NADH (C00004, C21H29N7O14P2)
H+ (C00080, H)
Glycolaldehyde (C00266, C2H4O2)
Ethylene glycol (C01380, C2H6O2)

Substrate-product pairs:
NAD+ / NADH (RC00001)
Glycolaldehyde / Ethylene glycol (RC00087)

Pathways:
Glyoxylate and dicarboxylate metabolism (map00630)
Metabolic pathways (map01100)
Microbial metabolism in diverse environments (map01120)

Enzymes:
lactaldehyde reductase (EC 1.1.1.77)
(EC 1.1.1.-)

Orthologs:
lactaldehyde reductase (fucO, K00048): E. coli fucO
glycolaldehyde reductase (K26209)

Cross-references:
RHEA: 27633
